Target: PDE4B
Organism: Homo sapiens
Identifier: Q07343
Protein name: 3',5'-cyclic-AMP phosphodiesterase 4B

Regulation collected from pathway and interaction resources:
PRKACA (cAMP-dependent protein kinase catalytic subunit alpha) activates PDE4B [HPRD, HPRD-phos, PhosphoPoint, PhosphoSite, SIGNOR, iPTMnet, phosphoELM; PMID 12441002, 12023945]
MAPK1 (Mitogen-activated protein kinase 1) activates PDE4B [PhosphoSite, SIGNOR, iPTMnet; PMID 11030732]
Signalling regulators without a cited paper, each inhibits PDE4B: PPP1R1B [Wang]
Signalling regulators without a cited paper, each acts on PDE4B: PRKX, PRKY [HPRD, PhosphoSite, phosphoELM]
FOXP3 (Forkhead box protein P3) regulates transcription of PDE4B [HTRIdb; PMID 20554955]
TAL1 (T-cell acute lymphocytic leukemia protein 1) regulates transcription of PDE4B [PAZAR, ReMap, DoRothEA confidence B; PMID 21795385]
hsa-miR-124-3p targets the mRNA of PDE4B [ncRDeathDB; PMID 25576220]
hsa-miR-124-5p targets the mRNA of PDE4B [ncRDeathDB; PMID 25576220]
Phosphorylation at Ser56 by PRKACA [SIGNOR; PMID 12441002]
Phosphorylation at Ser133 by PRKACA [HPRD, KEA, PhosphoSite, phosphoELM; PMID 12441002]; PRKX [HPRD, PhosphoSite, phosphoELM]; PRKY [HPRD, PhosphoSite, phosphoELM]
Phosphorylation at Ser487 by MAPK1 [PhosphoSite, SIGNOR; PMID 11030732]
Phosphorylation at Ser659 by MAPK1 [PhosphoSite, SIGNOR; PMID 11030732]
Binding partners, no direction known: DISC1 [HINT, SPIKE; PMID 33961781, 17043677, 17145710]

Intercellular roles and location: intracellular, plasma membrane, receptor